Regulator: ZNF582 (zinc finger protein 582)
Species: Homo sapiens
Database: CollecTRI2
Regulator class: DNA-binding transcription factor
Content: signed links from curated resources and from text mining of abstracts (ExTRI2); counts in brackets are statements of an increase or a decrease

Activated targets (1):
- TJP2 (tight junction protein 2): ExTRI2; PMID 36966163

Repressed targets (2):
- NR4A2 (nuclear receptor subfamily 4 group A member 2): ExTRI2; PMID 33691743
- PTGS2 (prostaglandin-endoperoxide synthase 2): ExTRI2; PMID 33691743

Targets with no sign in the literature, given a positive sign by the database's default rules (3):
- NRXN3 (neurexin 3): ExTRI2; PMID 33038291, 35129313
- PTGDR (prostaglandin D2 receptor): ExTRI2; PMID 33691743
- NECTIN3 (nectin cell adhesion molecule 3): ExTRI2; PMID 33038291, 35129313
